Relations of Homo sapiens MAP7 in Comparative Toxicogenomics Database, through Pathway Commons
Gene-to-gene relations here were derived automatically, often by joining two papers through a shared chemical. They need not mean that one gene acts on the other.

MAP7 has its expression controlled by NOG [PMID 27188386].
MAP7 is affected by 17beta-hydroxy-17-methylestra-4,9,11-trien-3-one [PMID 16751804]; 17beta-hydroxy-5alpha-androstan-3-one [PMID 29581250]; 5-aza-2'-deoxycytidine [PMID 23300844]; Arsenic Trioxide [PMID 15761015]; CGP 52608 [PMID 28238834]; FR900359 [PMID 37730182]; acrolein [PMID 32699268]; aflatoxin B1 [PMID 20106945, 22100608, 27153756]; all-trans-retinoic acid [PMID 21934132, 23724009]; alpha-pinene [PMID 32699268]; aristolochic acid A [PMID 33212167]; benzo[a]pyrene [PMID 17879257, 27901495, 32234424]; bisphenol A [PMID 37567409]; butanal [PMID 26079696]; calcitriol [PMID 26485663]; carbamazepine [PMID 25979313]; cisplatin [PMID 23300844, 27392435]; cobalt dichloride [PMID 19376846]; colforsin daropate hydrochloride [PMID 16751804]; dorsomorphin [PMID 27188386]; ivermectin [PMID 32959892]; lead(0) [PMID 28903495]; medroxyprogesterone acetate [PMID 20843944]; mercury dibromide [PMID 26272509, 27188386]; methylmercury chloride [PMID 23179753, 27188386].
MAP7 is affected by ozone [PMID 32699268]; p-chloromercuribenzoic acid [PMID 26272509, 27188386]; paracetamol [PMID 22230336, 33387578]; phenylmercury acetate [PMID 26272509, 27188386]; potassium dichromate [PMID 23718831]; progesterone [PMID 18070364]; ribonucleotide; trichostatin A [PMID 24935251, 26272509, 27188386]; triclosan [PMID 30510588]; valproic acid [PMID 23179753, 24383497, 24935251, 25979313, 27188386]; volatile organic compound [PMID 32699268].
MAP7 is in a complex with RORA.